# Guanethidine Drug Metabolism (SMP0130725)

Organism: Homo sapiens
Category: Metabolite Pathway / Metabolic

## Description
Guanethidine is a drug that is not metabolized by the human body as determined by current research and biotransformer analysis. Guanethidine passes through the liver and is then excreted from the body mainly through the kidney.

## Proteins
Solute carrier organic anion transporter family member 1B1 (SLCO1B1, Q9Y6L6)

## Compounds and other labels in the diagram
Guanethidine; Liver

## References
PMID 29126136, PMID 10358072, PMID 10601278, PMID 10644574